iZ_1308: purine metabolism
Organism: Escherichia coli O157:H7 str. EDL933
1 reaction and 1 gene.

1. Deoxyadenylate kinase, EC 2.7.4.11, 2.7.4.13, 2.7.4.3
   ATP + DAMP ⇌ ADP + DADP  (cytosol)
   Genes: adk [Z0591]